A human disease entry

## Genes
  CACNA1C (calcium voltage-gated channel subunit alpha1 C)

## Pathways
  Calcium signaling pathway (hsa04020)

## Networks
  Calcium signaling (nt06528)

The disease described above: Neurodevelopmental disorder with hypotonia, language delay, and skeletal defects with or without seizures
KEGG disease H02856
Category: Congenital malformation

Neurodevelopmental disorder with hypotonia, language delay, and skeletal defects with or without seizures (NEDHLSS) is caused by heterozygous missense mutations in the CACNA1C gene and is characterized by neurodevelopmental abnormalities and epilepsy, in the absence of classic features of Timothy syndrome or Long QT syndrome.

## Classification
  Human diseases in ICD-11 classification > 20 Developmental anomalies > LD90  Conditions with disorders of intellectual development as a relevant clinical feature
  Pathway-based classification of diseases > Signal transduction > nt06528  Calcium signaling

## Cross-references
  ICD-11: LD90.Y
  OMIM: 620029

## References
  Rodan LH et al. Phenotypic expansion of CACNA1C-associated disorders to include isolated neurological manifestations. Genet Med 23:1922-1932 (2021) doi:10.1038/s41436-021-01232-8
